Curated chemical-gene interactions, Comparative Toxicogenomics Database
Organism: Rattus norvegicus

The compound results in increased expression of mRNA:
- Aoc1, Ccl7, Cd40, Cxcl10, Cxcl11, Cxcl9, Gbp2, Gzmb, Gzmm, Ifi27l2a, Ifit3, Irf1, Irf7, Irgm, Isg15, Nkg7, Nup155, Oasl, Parp14, Psmb10, Psmb8, Psmb9, Rab20, RGD1309362, Rtp4, Runx3, Selp, Stat1, Stat2, Tap1, Tap2, Trex1, Ubd, Upp1 (PMID 21893156)

The compound results in increased activity of protein:
- Casp3, Mpo, Sphk1 (PMID 24055189)

The compound results in decreased expression of mRNA:
- Fmo2, Gulp1, Sod3 (PMID 21893156)

Interactions in context:
- Resveratrol inhibits the reaction [the compound results in increased activity of MPO protein] (PMID 24055189)
- Resveratrol inhibits the reaction [the compound results in increased activity of SPHK1 protein] (PMID 24055189)

Effects on cell and tissue processes:
- the compound affects activation of cysteine-type endopeptidase activity, in Colon (PMID 24055189)
- the compound affects positive regulation of apoptotic process, in Colon (PMID 24055189)
- Resveratrol promotes the reaction [the compound affects positive regulation of apoptotic process], in Colon (PMID 24055189)
- the compound affects positive regulation of D-erythro-sphingosine kinase activity, in Colon (PMID 24055189)
- Resveratrol inhibits the reaction [the compound affects positive regulation of D-erythro-sphingosine kinase activity], in Colon (PMID 24055189)

Compound: Oxazolone (MeSH D010081)
